Reaction: (alpha-D-mannosyl)5-beta-D-mannosyldiacetylchitobiosyldiphosphodolichol (MNXM31422) + Dolichol phosphate (MNXM51499) = Dolichyl phosphate D mannose (MNXM733603) + alpha D Mannosyl 4 beta D mannosyl diacetylchitobiosyldiphosphodolichol (MNXM91785)
Not balanced or not checked.
Compounds:
- (alpha-D-mannosyl)5-beta-D-mannosyldiacetylchitobiosyldiphosphodolichol (MNXM31422; chebi:37634)
- Dolichol phosphate (MNXM51499; hmdb:HMDB0006353), C15H29O4P, charge 0, SMILES CC(C)=CCC/C(C)=C/CCC(C)CCOP(=O)(O)O
- Dolichyl phosphate D mannose (MNXM733603; biggM:dolmanp)
- alpha D Mannosyl 4 beta D mannosyl diacetylchitobiosyldiphosphodolichol (MNXM91785; biggM:m4macchitppdol)

The same reaction in each source database:
- BiGG: H+ + Dolichol phosphate C15H27O4P + (alpha-D-Mannosyl)5-beta-D-mannosyl-diacetylchitobiosyldiphosphodolichol = Dolichyl phosphate D mannose C21H38O9P + (alpha-D-Mannosyl)4-beta-D-mannosyl-diacetylchitobiosyldiphosphodolichol
- BiGG: Dolichol phosphate C15H27O4P + H+ + (alpha-D-Mannosyl)5-beta-D-mannosyl-diacetylchitobiosyldiphosphodolichol = Dolichyl phosphate D mannose C21H38O9P + (alpha-D-Mannosyl)4-beta-D-mannosyl-diacetylchitobiosyldiphosphodolichol

Names: Dolichyl-phosphate-mannose-glycolipid alpha-mannosyltransferase (m5mpdol); Dolichyl-phosphate-mannose-glycolipid alpha-mannosyltransferase (CHO)

Source identifiers: BiGG DOLPMT1_c, BiGG DOLPMT1er
MetaNetX MNXR97732
